KN 93
Rattus, Comparative Toxicogenomics Database, MeSH C072105

Effects on cell and tissue processes:
- KN 93 inhibits the reaction [[Sorafenib results in increased positive regulation of mitochondrial calcium ion concentration] which results in increased abundance of Calcium], in Myocytes, Cardiac (PMID 36209947)
- KN 93 inhibits the reaction [Sorafenib results in increased positive regulation of reactive oxygen species biosynthetic process], in Myocytes, Cardiac (PMID 36209947)
